Regulon: GalR/GalS regulon
Species: Erwinia amylovora ATCC 49946
Database: RegPrecise 3
Biological process: Galactose utilization
Effector: Galactose
Regulator family: LacI
Regulator locus tag: EAM_2770, EAM_2208
Regulog: GalR/GalS - Enterobacteriales
Regulator type: Transcription factor
Regulation mode: repressor (activator)
Size: 6 genes in 4 operons
Method: comparative genomics reconstruction; positions are relative to the first gene's start codon

Regulated operons:
Operon galS
  Site: GGCTGTAACCGTTTTCATGG at -128 (score 4.9)
  galS (EAM_2208): galactose operon repressor galS
Operon galP
  Site: TGTTGTAACCGGTTACATTC at -170 (score 5.6)
  galP (EAM_2827): galactose transporter
Operon galR
  Site: AAATGTAAACGCTTACCCAG at -35 (score 4.9)
  galR (EAM_2770): galactose operon repressor galR
Operon galT-galK-galM
  Sites: CTATGTAATCGTTTTCAACA at -197 (score 5.1); TAGTGTAAACGATTCCATTT at -108 (score 6.4)
  galT (EAM_1197): galactose-1-phosphate uridylyltransferase
  galK (EAM_1196): galactokinase
  galM (EAM_1195): galactose-1-epimerase (mutarotase)
